Psen1 (MGI:MGI:1202717)
GO-CAM causal activity model. Organism: Mus musculus.

Annotated activities:
- Psen1 has aspartic endopeptidase activity, intramembrane cleaving [genetic interaction: PMID 21206757]
- Psen1 has aspartic-type endopeptidase activity [mutant phenotype: PMID 12684521]
- Psen1 has beta-catenin binding [sequence orthology: GO_REF:0000008]
- Psen1 has cadherin binding; input Cdh1 [physical interaction: PMID 11953314]
- Psen1 has endopeptidase activity [genetic interaction, mutant phenotype, sequence orthology: GO_REF:0000008, PMID 11262239, PMID 11953314, PMID 12391611, PMID 15452145, PMID 17097608, PMID 17556541, PMID 17913918, PMID 17920016]
- Psen1 has endopeptidase activity; input App [mutant phenotype: PMID 10206645]
- Psen1 has endopeptidase activity; input Notch1 [mutant phenotype: PMID 10206645]
- Psen1 acts causally upstream of or within regulation of synaptic transmission, glutamatergic [mutant phenotype: PMID 10097174]
- Psen1 acts causally upstream of or within negative regulation of axonogenesis [mutant phenotype: PMID 15548218]
- Psen1 acts causally upstream of or within segmentation [mutant phenotype: PMID 11262239, PMID 16079160]
- Psen1 acts causally upstream of or within DNA damage response [mutant phenotype: PMID 12460542]
- Psen1 acts causally upstream of or within Notch receptor processing [mutant phenotype: PMID 12391611]
- Psen1 acts causally upstream of or within negative regulation of apoptotic signaling pathway [genetic interaction: PMID 15148382]
- Psen1 acts causally upstream of or within neuron differentiation [mutant phenotype: PMID 10821758]
- Psen1 acts causally upstream of or within positive regulation of apoptotic process (occurs in hand) [genetic interaction: PMID 16169548]
- Psen1 acts causally upstream of or within amyloid-beta formation (occurs in fibroblast) [mutant phenotype: PMID 20130175]
- Psen1 acts causally upstream of or within forebrain development [genetic interaction: PMID 15148382]
- Psen1 acts causally upstream of or within Cajal-Retzius cell differentiation [mutant phenotype: PMID 15548218]
- Psen1 acts causally upstream of or within blood vessel development (occurs in brain) [mutant phenotype: PMID 9153393]
- Psen1 acts causally upstream of or within amyloid precursor protein catabolic process [mutant phenotype: PMID 15452145]
- Psen1 acts causally upstream of or within mitochondrial transport [mutant phenotype: PMID 12805290]
- Psen1 acts causally upstream of or within neuron migration (occurs in cerebral cortex; results in movement of CNS neuron (sensu Vertebrata)) [mutant phenotype: PMID 10421573, PMID 15163631]
- Psen1 acts causally upstream of or within cerebral cortex cell migration [mutant phenotype: PMID 16079160]
- Psen1 acts causally upstream of or within dorsal/ventral neural tube patterning [genetic interaction: PMID 10557208]
- Psen1 acts causally upstream of or within endoplasmic reticulum calcium ion homeostasis [genetic interaction, mutant phenotype, sequence orthology: PMID 10662826, PMID 12460542, PMID 15009636, PMID 15123735, PMID 17431506]
- Psen1 acts causally upstream of or within cell-cell adhesion [sequence orthology: PMID 11953314]
- Psen1 acts causally upstream of or within positive regulation of MAP kinase activity [mutant phenotype: PMID 15896720]
- Psen1 acts causally upstream of or within myeloid leukocyte differentiation [genetic interaction: PMID 15122901]
- Psen1 acts causally upstream of or within blood vessel development (occurs in pulmonary artery) [mutant phenotype: PMID 15254914]
- Psen1 acts causally upstream of or within T cell activation involved in immune response [genetic interaction: PMID 17698590]
- Psen1 acts causally upstream of or within T cell receptor signaling pathway [genetic interaction: PMID 17698590]
- Psen1 acts causally upstream of or within heart looping [genetic interaction: PMID 10557208]
- Psen1 acts causally upstream of or within neuron migration [mutant phenotype: PMID 10821758, PMID 12391611]
- Psen1 acts causally upstream of or within Notch receptor processing (occurs in neuron) [mutant phenotype: PMID 10206645]
- Psen1 acts causally upstream of or within anagen (occurs in hair inner root sheath) [genetic interaction: PMID 15525534]
- Psen1 acts causally upstream of or within amyloid-beta metabolic process [mutant phenotype: PMID 12684521]
- Psen1 acts causally upstream of or within positive regulation of apoptotic process (occurs in foot) [genetic interaction: PMID 16169548]
- Psen1 acts causally upstream of or within learning or memory [genetic interaction: PMID 15066262]
- Psen1 acts causally upstream of or within negative regulation of apoptotic process [direct assay: PMID 15192701]
- Psen1 acts causally upstream of or within positive regulation of L-glutamate import across plasma membrane [mutant phenotype: PMID 15009636]
- Psen1 acts causally upstream of or within blood vessel development [mutant phenotype: PMID 16079160]
- Psen1 acts causally upstream of or within heart development (results in development of heart right ventricle) [mutant phenotype: PMID 15254914]
- Psen1 acts causally upstream of or within post-embryonic development [mutant phenotype: PMID 10518543]
- Psen1 acts causally upstream of or within cerebral cortex development [mutant phenotype: PMID 16079160]
- Psen1 acts causally upstream of or within autophagy [mutant phenotype: PMID 15123735]
- Psen1 acts causally upstream of or within epithelial cell proliferation [genetic interaction: PMID 17913918]
- Psen1 acts causally upstream of or within protein processing (occurs in cerebral cortex) [mutant phenotype: PMID 11567612]
- Psen1 acts causally upstream of or within neuron migration (occurs in cerebellum; results in movement of CNS neuron (sensu Vertebrata)) [mutant phenotype: PMID 15163631]
- Psen1 acts causally upstream of or within brain development (results in development of cardiovascular system) [mutant phenotype: PMID 9153393]
- Psen1 acts causally upstream of or within amyloid precursor protein catabolic process (input App) [mutant phenotype: PMID 10206645]
- Psen1 acts causally upstream of or within synaptic vesicle transport [mutant phenotype: PMID 12805290]
- Psen1 acts causally upstream of or within neurogenesis [mutant phenotype: PMID 11738035, PMID 9160754]
- Psen1 acts causally upstream of or within intracellular calcium ion homeostasis (occurs in hippocampus; occurs in CNS neuron (sensu Vertebrata)) [mutant phenotype: PMID 12431992]
- Psen1 acts causally upstream of or within memory [genetic interaction, mutant phenotype: PMID 11567612, PMID 11738035, PMID 15148382, PMID 17614943]
- Psen1 acts causally upstream of or within protein processing [mutant phenotype: PMID 10206645]
- Psen1 acts causally upstream of or within myeloid dendritic cell differentiation [mutant phenotype: PMID 23913046]
- Psen1 acts causally upstream of or within amyloid precursor protein catabolic process (occurs in cerebral cortex; input App) [mutant phenotype: PMID 11567612]
- Psen1 acts causally upstream of or within neuron apoptotic process [genetic interaction: PMID 16478525]
- Psen1 acts causally upstream of or within protein maturation (input Nradd) [genetic interaction: PMID 15280425]
- Psen1 acts causally upstream of or within positive regulation of coagulation [mutant phenotype: PMID 12646573]
- Psen1 acts causally upstream of or within Notch signaling pathway (occurs in spinal cord) [mutant phenotype: PMID 16715081]
- Psen1 acts causally upstream of or within neuron development [mutant phenotype: PMID 12391611]
- Psen1 acts causally upstream of or within autophagosome assembly [mutant phenotype: PMID 15452145]
- Psen1 acts causally upstream of or within protein maturation [genetic interaction: PMID 11943765]
- Psen1 acts causally upstream of or within negative regulation of protein phosphorylation [genetic interaction: PMID 15148382]
- Psen1 acts causally upstream of or within response to oxidative stress [genetic interaction, mutant phenotype: PMID 10097174, PMID 16478525]
- Psen1 acts causally upstream of or within glycoprotein biosynthetic process [mutant phenotype: PMID 12646573]
- Psen1 acts causally upstream of or within cell fate specification [genetic interaction: PMID 15525534]
- Psen1 acts causally upstream of or within heart development (results in development of interventricular septum) [mutant phenotype: PMID 15254914]
- Psen1 acts causally upstream of or within smooth endoplasmic reticulum calcium ion homeostasis (occurs in hippocampus; occurs in CNS neuron (sensu Vertebrata)) [genetic interaction: PMID 12431992]
- Psen1 acts causally upstream of or within thymus development [genetic interaction, mutant phenotype: PMID 17698590]
- Psen1 acts causally upstream of or within embryonic limb morphogenesis [genetic interaction: PMID 16169548]
- Psen1 acts causally upstream of or within blood vessel development (occurs in cardiovascular system) [mutant phenotype: PMID 9153393]
- Psen1 acts causally upstream of or within locomotion [genetic interaction: PMID 15148382]
- Psen1 acts causally upstream of or within hematopoietic progenitor cell differentiation [genetic interaction: PMID 15122901]
- Psen1 acts causally upstream of or within embryo development [genetic interaction, mutant phenotype: PMID 10518543, PMID 10557208, PMID 12391611, PMID 16079160]
- Psen1 acts causally upstream of or within positive regulation of protein phosphorylation [mutant phenotype: PMID 15896720]
- Psen1 acts causally upstream of or within protein metabolic process [direct assay, genetic interaction, mutant phenotype: PMID 11953314, PMID 17097608]
- Psen1 acts causally upstream of or within Notch signaling pathway [genetic interaction, mutant phenotype: PMID 10821758, PMID 11262239, PMID 17698590]
- Psen1 acts causally upstream of or within negative regulation of protein kinase activity [mutant phenotype: PMID 12805290]
- Psen1 acts causally upstream of or within amyloid-beta formation [genetic interaction, mutant phenotype: PMID 16371134]
- Psen1 acts causally upstream of or within regulation of synaptic plasticity [genetic interaction, mutant phenotype: PMID 11814648, PMID 15066262]
- Psen1 acts causally upstream of or within skeletal system morphogenesis [mutant phenotype: PMID 9160754]
- Psen1 acts causally upstream of or within choline transport [mutant phenotype: PMID 17196556]
- Psen1 acts causally upstream of or within regulation of resting membrane potential [mutant phenotype: PMID 15548218]
- Psen1 acts causally upstream of or within brain development (results in development of brain) [mutant phenotype: PMID 9153393]
- Psen1 acts causally upstream of or within Notch receptor processing (occurs in fibroblast) [mutant phenotype: PMID 20130175]
- Psen1 acts causally upstream of or within protein transport [genetic interaction: PMID 11943765]
- Psen1 acts causally upstream of or within brain morphogenesis [genetic interaction: PMID 17614943]
- Psen1 acts causally upstream of or within obsolete regulation of epidermal growth factor-activated receptor activity [genetic interaction: PMID 17556541]
- Psen1 acts causally upstream of or within positive regulation of protein kinase activity [direct assay: PMID 15192701]
- Psen1 acts causally upstream of or within regulation of protein binding [genetic interaction: PMID 17920016]
- Psen1 acts causally upstream of or within somitogenesis [genetic interaction, mutant phenotype: PMID 10557208, PMID 19779553, PMID 9153393]
- Psen1 has protein binding; input Icam5 [physical interaction: PMID 11719200]
- Psen1 has protein binding; input Cdh2 [physical interaction: PMID 15192701]
- Psen1 has protein binding; input Dll1 [physical interaction: PMID 12794186]
- Psen1 has protein binding; input Cdh1 [physical interaction: PMID 15192701]
- Psen1 has protein binding; input Pik3r1 [physical interaction: PMID 15192701]
- Psen1 has protein binding; input Gsk3b [physical interaction: PMID 12805290]
- Psen1 has protein binding; input Psenen [physical interaction: PMID 15474363, PMID 21597003]
- Psen1 has protein binding; input Dock3 [physical interaction: PMID 10854253]
- Psen1 has protein binding; input Ncstn [physical interaction: PMID 15474363, PMID 21597003]
- Psen1 has protein binding; input Aph1a [physical interaction: PMID 15474363, PMID 21597003]
Other statements:
- Psen1 (contributes to aspartic endopeptidase activity, intramembrane cleaving) [genetic interaction: PMID 16371134]
- Psen1 (contributes to aspartic endopeptidase activity, intramembrane cleaving) [mutant phenotype: PMID 16371134]
- Psen1 (located in Golgi apparatus (part of brain)) [direct assay: PMID 19376115]
- Psen1 (located in Golgi apparatus) [direct assay: PMID 16018997]
- Psen1 (located in Golgi apparatus) [sequence orthology: GO_REF:0000008]
- Psen1 (located in axon (part of sciatic nerve; part of neuron)) [direct assay: PMID 11740561]
- Psen1 (located in ciliary rootlet) [direct assay: PMID 16018997]
- Psen1 (located in cytoplasmic vesicle (part of neuron; part of sciatic nerve)) [direct assay: PMID 11740561]
- Psen1 (located in dendrite (part of granule cell; part of cerebral cortex)) [direct assay: PMID 8922407]
- Psen1 (located in dendrite (part of pyramidal neuron; part of cerebral cortex)) [direct assay: PMID 8922407]
- Psen1 (located in dendritic shaft) [direct assay: PMID 12805290]
- Psen1 (located in endoplasmic reticulum (part of brain)) [direct assay: PMID 19376115]
- Psen1 (located in endoplasmic reticulum) [direct assay: PMID 10854253]
- Psen1 (located in endoplasmic reticulum) [sequence orthology: GO_REF:0000008]
- Psen1 (located in growth cone) [direct assay: PMID 12805290]
- Psen1 (located in intracellular anatomical structure (part of brain meninges; part of fibroblast)) [direct assay: PMID 10421573]
- Psen1 (located in membrane (part of fibroblast)) [direct assay: PMID 15634781]
- Psen1 (located in membrane) [direct assay: PMID 10854253]
- Psen1 (located in membrane) [direct assay: PMID 12684521]
- Psen1 (located in membrane) [direct assay: PMID 15474363]
- Psen1 (located in membrane) [direct assay: PMID 15886206]
- Psen1 (located in membrane-bounded organelle) [direct assay: PMID 12805290]
- Psen1 (located in neuronal cell body (part of cerebral cortex; part of granule cell)) [direct assay: PMID 8922407]
- Psen1 (located in neuronal cell body (part of cerebral cortex; part of pyramidal neuron)) [direct assay: PMID 8922407]
- Psen1 (located in neuronal cell body) [direct assay: PMID 12805290]
- Psen1 (located in nuclear outer membrane) [sequence orthology: GO_REF:0000008]
- Psen1 (located in nucleus) [direct assay: PMID 12794186]
- Psen1 (located in plasma membrane) [direct assay: PMID 17097608]
- Psen1 (part of gamma-secretase complex) [curator inference: PMID 21206757]
- Psen1 (part of gamma-secretase complex) [direct assay: PMID 12684521]
- Psen1 (part of gamma-secretase complex) [direct assay: PMID 16371134]
- Psen1 (part of gamma-secretase complex) [direct assay: PMID 16641999]
- Psen1 (part of gamma-secretase complex) [direct assay: PMID 20674680]